Pathway figure: Simplified overview of the canonical Wnt signaling pathway
Paper: The R-spondin protein family. Wim BM de Lau, et al. Genome Biol. 2012;13(3):242-242. PMC3439965, F3
Possible Homo sapiens genes, matched automatically to the figure's text: FRZB, DKK1, APC

Caption: Simplified overview of the canonical Wnt signaling pathway. The typical mammalian genome harbors 19 genes encoding Wnt secretory factors and 10 Frizzled (Fzd) genes encoding their receptors. Two low-density lipoprotein receptor-related proteins (Lrp) 5 or 6 act as Fzd co-receptors. Activating combinations of Fzd/Lrp/Wnt initiate signaling activity by silencing the activity of a dedicated β-catenin (βcat) destruction complex. Dvl gene products are instrumental in achieving this. (a) In the absence of Wnt signals, constitutively synthesized cytoplasmic βcat is the immediate target of this complex. Essential components of this complex are two tumor suppressor proteins: Apc (adenomatous polyposis coli) and axin, which act as scaffolds to capture newly synthesized βcat and allow its phosphorylation by the constitutively active kinases casein kinase-1 (Ck1) and glycogen synthase kinase 3 (GSK3), also residing in this complex. (b) The Wnt-binding-induced cytoplasmic accumulation of βcat leads to import into the nucleus and binding to T-cell transcription factor (Tcf)/Lef transcription factors, upon replacement of the transcriptional Groucho repressors. Bipartite Tcf/Lef-βcat complexes are the ultimate effectors of this signaling cascade. A series of secreted antagonists control signaling activity at the level of ligand perception. Secreted Frizzled-related proteins (Sfrp1, 2, 4 and 5), Frzb and Wnt inhibitory factor (Wif) can bind Wnt directly and prevent it from activating their receptors [-]. The other Wnt antagonists, Dickkopf 1 (Dkk1) [] and Wise [], inhibit by binding to the Lrp co-receptor. R-spondins, also operating at this level, are unique in enhancing Wnt activity. The seven transmembrane Lgr (4, 5 and 6) receptors mediating their action were recently uncovered [,,].
